APCDD1 (Homo sapiens): relations recorded in Comparative Toxicogenomics Database
Gene-to-gene relations here were derived automatically, often by joining two papers through a shared chemical. They need not mean that one gene acts on the other.

APCDD1 has its expression controlled by INS [PMID 28242765, 28628672]; NOG [PMID 27188386].
APCDD1 is affected by 1-nitropyrene [PMID 19041380]; 2,3,7,8-tetrachlorodibenzodioxine [PMID 22298810, 34747641, 36370075]; 3-isobutyl-1-methyl-7H-xanthine [PMID 28242765, 28628672]; 4,4'-sulfonyldiphenol [PMID 27685785, 28628672]; 8-Br-cAMP [PMID 22079614]; Aflatoxin B2 alpha [PMID 30157460]; Arsenic [PMID 32525701]; N(alpha)-methyl-L-tryptophan [PMID 31054353]; N-methyl-4-phenylpyridinium [PMID 24810058]; S-(1,2-dichlorovinyl)-L-cysteine [PMID 35811015]; acrylamide [PMID 32763439]; aflatoxin B1 [PMID 30157460]; all-trans-retinoic acid [PMID 33167477]; benzo[a]pyrene [PMID 27901495]; benzo[a]pyrene diol epoxide I [PMID 20382639]; bisphenol A [PMID 28628672, 31601247, 32145629, 33670352]; calcitriol [PMID 16002434]; carbamazepine [PMID 25979313]; copper(II) sulfate [PMID 19549813]; dexamethasone [PMID 25047013, 28242765, 28628672]; disodium selenite [PMID 18175754]; dorsomorphin [PMID 27188386]; doxorubicin [PMID 29803840]; entinostat [PMID 27188386]; indometacin [PMID 28628672].
APCDD1 is affected by iron dichloride [PMID 35984750]; mercury dibromide [PMID 26272509, 27188386]; methylmercury chloride [PMID 26272509, 28001369]; p-chloromercuribenzoic acid [PMID 26272509, 27188386]; progesterone [PMID 20864642]; sodium arsenite [PMID 34032870]; sulforaphane [PMID 31838189]; sunitinib [PMID 31533062]; trichostatin A [PMID 24935251]; valproic acid [PMID 21427059, 23179753, 25979313, 26272509, 27188386, 28001369 and 1 more].